EC 2.7.8.14: CDP-ribitol ribitolphosphotransferase (BRENDA)
MetaCyc pathways: poly(ribitol phosphate) wall teichoic acid biosynthesis II (S. aureus)

Protein in Staphylococcus aureus: studied in [Ishimoto 1966]; H [Fischer 1980, Fiedler 1974a, Fiedler 1974b]
Reaction and mechanism in Staphylococcus aureus: n CDP-ribitol + 4-O-di[(2R)-1-glycerophospho]-N-acetyl-beta-D-mannosaminyl-(1->4)-N-acetyl-alpha-D-glucosaminyl-diphospho-ditrans,octacis-undecaprenol = n CMP + 4-O-(D-ribitylphospho)n-di[(2R)-1-glycerophospho]-N-acetyl-beta-D-mannosaminyl-(1->4)-N-acetyl-alpha-D-glucosaminyl-diphospho-ditrans,octacis-undecaprenol (mechanism) [Fiedler 1974b]
Natural substrates and products in Staphylococcus aureus: CDPribitol + (ribitol phosphate)n -> CMP + (ribitol phosphate)n+1 [Ishimoto 1966, Fischer 1980, Fiedler 1974a, Fiedler 1974b]
Substrates and products in Staphylococcus aureus: CDPribitol + (ribitol phosphate)n -> CMP + (ribitol phosphate)n+1 (no substrate: D-ribitol 5-phosphate, CDP-ribitol treated with diphosphatase, acid or alkali) [Ishimoto 1966]; CDPribitol + lipoteichoic acid -> lipoteichoic acid-(P-ribitol)n + CMP (structural requirements of lipoteichoic acids for recognition by the enzyme) [Fischer 1980]; CDPribitol + lipoteichoic acid -> lipoteichoic acid-(P-ribitol)n + CMP [Fiedler 1974a]; CDPribitol + lipoteichoic acid -> lipoteichoic acid-(P-ribitol)n + CMP (lipoteichoic acid carrier active with the Staphylococcus aureus enzyme can be extracted from Bacillus licheniformis, Lactobacillus casei, Lactobacillus plantarum, Streptococcus faecalis, Mycobacterium phlei, but not from a variety of other microorganisms) [Fiedler 1974b]; CDPribitol + lipoteichoic acid -> lipoteichoic acid-(P-ribitol)n + CMP (single chain mechanism: the enzyme completes a chain of approximately 30 units linked to lipoteichoic acid carrier, before starting a new chain) [Fiedler 1974b]
Metals and ions in Staphylococcus aureus: Co2+ (slight stimulation) [Ishimoto 1966]; Mg2+ (Mn2+ or Mg2+ required: 10-30 mM) [Ishimoto 1966]; Mn2+ (Mn2+ or Mg2+ required, optimal concentration: 10-30 mM) [Ishimoto 1966]; no effect: Ni2+, Zn2+, Ca2+ [Ishimoto 1966]
Activators (+) in Staphylococcus aureus: cardiolipin (stimulates 6fold at 0.36 mM) [Fiedler 1974a]; lipoteichoic acid (required as carrier) [Fiedler 1974a]; phosphatidylcholine (stimulates 2.7fold 0.36 mM) [Fiedler 1974a]; phosphatidylethanolamine (stimulates 5fold 0.36 mM) [Fiedler 1974a]; phosphatidylglycerol (stimulates 4fold 0.36 mM) [Fiedler 1974a]; Phospholipid (required) [Fiedler 1974a]
Inhibitors (-) in Staphylococcus aureus: CMP [Ishimoto 1966, Fiedler 1974a, Fiedler 1974b]; Gentian violet [Ishimoto 1966]; no inhibition: penicillin G, staphcillin, alpha-aminobenzyl-penicillin, bacitracin [Ishimoto 1966]; novobiocin [Ishimoto 1966]; Ristocetin [Ishimoto 1966]; 4-hydroxymercuribenzoate (inhibition at 0.4 mM, can be reversed by 2-mercaptoethanol) [Fiedler 1974a]; CDPglycerol (weak) [Fiedler 1974a]
KM in Staphylococcus aureus: 0.1 mM for CDPribitol (in presence of Mn2+) [Ishimoto 1966]
Specific activity in Staphylococcus aureus: 0.0035 µmol/min/mg [Fiedler 1974a]
Localisation in Staphylococcus aureus: particle-bound [Ishimoto 1966]
pH optimum in Staphylococcus aureus: 7.8 (Tris-HCl buffer) [Ishimoto 1966]; 8 (assay at) [Fischer 1980, Fiedler 1974b]
Temperature optimum in Staphylococcus aureus: 25 °C (assay at) [Fischer 1980]
Thermal stability in Staphylococcus aureus: 25 °C (24 h, very stable) [Fiedler 1974a]
Purification in Staphylococcus aureus: 400fold [Fiedler 1974a]

Protein in Staphylococcus aureus H: H [Fischer 1980, Fiedler 1974a, Fiedler 1974b]
Natural substrates and products in Staphylococcus aureus H: CDPribitol + (ribitol phosphate)n -> CMP + (ribitol phosphate)n+1 [Fischer 1980, Fiedler 1974a, Fiedler 1974b]
Substrates and products in Staphylococcus aureus H: CDPribitol + lipoteichoic acid -> lipoteichoic acid-(P-ribitol)n + CMP (structural requirements of lipoteichoic acids for recognition by the enzyme) [Fischer 1980]; CDPribitol + lipoteichoic acid -> lipoteichoic acid-(P-ribitol)n + CMP [Fiedler 1974a]; CDPribitol + lipoteichoic acid -> lipoteichoic acid-(P-ribitol)n + CMP (lipoteichoic acid carrier active with the Staphylococcus aureus enzyme can be extracted from Bacillus licheniformis, Lactobacillus casei, Lactobacillus plantarum, Streptococcus faecalis, Mycobacterium phlei, but not from a variety of other microorganisms) [Fiedler 1974b]; CDPribitol + lipoteichoic acid -> lipoteichoic acid-(P-ribitol)n + CMP (single chain mechanism: the enzyme completes a chain of approximately 30 units linked to lipoteichoic acid carrier, before starting a new chain) [Fiedler 1974b]

References:
[Ishimoto 1966] Ishimoto, N.; Strominger, J.L. Polyribitol phosphate synthetase of Staphylococcus aureus (1966), J. Biol. Chem., 241, 639-650.
[Fischer 1980] Fischer, W.; Koch, H.U.; Rösel, P.; Fiedler, F.; Schmuck, L. Structural requirements of lipoteichoic acid carrier for recognition by the poly(ribitol phosphate) polymerase from Staphylococcus aureus H. A study of various lipoteichoic acids, derivatives, and related compounds (1980), J. Biol. Chem., 255, 4550-4556.
[Fiedler 1974a] Fiedler, F.; Glaser, L. The synthesis of polyribitol phosphate. I. Purification of polyribitol phosphate polymerase and lipoteichoic acid carrier (1974), J. Biol. Chem., 249, 2684-2689.
[Fiedler 1974b] Fiedler, F.; Glaser, L. The synthesis of polyribitol phosphate. II. On the mechanism of polyribitol phosphate polymerase (1974), J. Biol. Chem., 249, 2690-2695.